IFITM1 (interferon induced transmembrane protein 1 (9-27))
Signalling relations curated in SPIKE. Organism: Homo sapiens.

- Interacts with: GPANK1 (Y2H) [PMID 14667819]; ABHD16A (IP) [PMID 14667819, 16189514]